MNXR121201: protein N-terminal asparagine amidohydrolase

Reaction: N-terminal L-asparagine residue + H2O = NH4(+) + L-alpha-aspartyl group
Not balanced or not checked.
Compounds:
- N-terminal L-asparagine residue (MNXM59316; chebi:50348), C4H7N2O2*, charge 0, SMILES [*]C(=O)[C@@H](N)CC(N)=O
- H2O (WATER; mnx:WATER), H2O, charge 0, SMILES [H]O[H]
- NH4(+) (MNXM729302; chebi:28938), H4N, charge 1, SMILES [H][N+]([H])([H])[H]
- L-alpha-aspartyl group (MNXM729807; chebi:32462), C4H6NO3*, charge 0, SMILES [*]C(=O)[C@@H](N)CC(=O)O
EC numbers: 3.5.1.121 (protein N-terminal asparagine amidohydrolase)

The same reaction in each source database:
- MetaCyc RXN-17849: an N-terminal L-asparaginyl-[protein] + H2O => an N-terminal L-aspartyl-[protein] + ammonium
